Receptor: CATSPER1
Organism: Homo sapiens
Protein name: Cation channel sperm-associated protein 1

Ligands in cell-cell communication lists:
1. EFEMP2 (EGF-containing fibulin-like extracellular matrix protein 2): listed by Baccin 2019 (via LIANA), Cellinker (via LIANA), EMBRACE (via LIANA), LRdb, NicheNet v2, OmniPath ligrecextra, Ramilowski 2015, iTALK; literature supported; PMID 16189514, 16713569
2. KRTAP4-12 (Keratin-associated protein 4-12): listed by Cellinker (via LIANA), LRdb, OmniPath ligrecextra, Ramilowski 2015, iTALK; literature supported; PMID 16189514, 25416956, 32296183, 16713569
3. CRISP2 (Cysteine-rich secretory protein 2): listed by CellTalkDB, LIANA consensus, NicheNet v2; PMID 30759213
4. Progesterone: listed by MetaLinksDB; metabolite activation
5. Prostaglandin E1: listed by MetaLinksDB; metabolite activation
6. Prostaglandin E2: listed by MetaLinksDB; metabolite activation
7. Prostaglandin F1a: listed by MetaLinksDB; metabolite activation